Signaling pathway of TRAIL/drug combinations
TRAIL combinations: The new ‘trail’ for cancer therapy (Review). ALAA REFAAT, et al. Oncol Lett. 2014 May;7(5):1327-1332. PMC3997674, Figure 2

Signaling pathway of TRAIL/drug combinations. TRAIL, tumor necrosis factor-related apoptosis-inducing ligand.

Candidate Homo sapiens genes, from OCR of the figure and alias matching: STAT3, SP1, BAX
